Organism: Homo sapiens

Regulation collected from pathway and interaction resources:
1. TBK1 (Serine/threonine-protein kinase TBK1) inhibits [this gene product] [SIGNOR; PMID 21270402]
2. Binding partners, no direction known: C1orf94 [HuRI, IntAct; PMID 25416956, 32296183]; CEP55 [HINT, HPRD, HuRI, IntAct, Lit-BM-17, SPIKE; PMID 17853893, 25416956, 32296183]; DAZAP2 [HuRI, IntAct; PMID 25416956, 32296183]; HGS [HINT, HPRD; PMID 15509564]; MAPK1IP1L [HuRI, IntAct; PMID 25416956, 32296183]; PDCD6 [HuRI, IntAct; PMID 25416956, 32296183]; PKNOX1 [HuRI, IntAct; PMID 31515488, 32296183]; SORBS3 [HuRI, IntAct; PMID 25416956, 32296183]; STAM2 [HuRI, IntAct; PMID 25416956, 32296183]; TFG [HuRI, IntAct; PMID 25416956, 32296183]; TLE5 [HuRI, InnateDB; PMID 25416956]; TSG101 [HINT, HPRD, HuRI, IntAct, Lit-BM-17, Wang; PMID 15509564, 24284069, 35271311, 25416956, 32296183, 21757351]; WWP2 [HuRI, IntAct; PMID 25416956, 32296183]; XIAP [HuRI, InnateDB, IntAct; PMID 25416956, 31515488, 32296183]

Intercellular roles and location: intracellular

Target: VPS37C
Identifier: A5D8V6
Protein name: Vacuolar protein sorting-associated protein 37C